Type: protein
Organism: Homo sapiens

Targets:
1. [this protein] up-regulates Adipogenesis (phenotype) (indirect). PMID 2689937
2. [this protein] up-regulates Calcineurin (complex) (indirect). PMID 10448861
3. [this protein] up-regulates PP2B (protein family) (indirect). PMID 10448861
4. [this protein] up-regulates PPP3CA (indirect). PMID 10448861
5. [this protein] up-regulates PPP3CB (indirect). PMID 10448861
6. [this protein] up-regulates PPP3CC (indirect). PMID 10448861
7. [this protein] up-regulates IGF1R by binding. PMID 19029956
8. [this protein] up-regulates the activity of IGF1R by binding. PMID 21798082
9. [this protein] down-regulates the activity of GSK3B/Axin/APC (complex) by binding. PMID 16039586
10. [this protein] increases the expression of FBN1 by transcriptional regulation (indirect). PMID 17200203
11. [this protein] represses the expression of MMP13 by transcriptional regulation (indirect). PMID 12734180

Regulator: IGF1
Identifier: P05019
Protein name: Insulin-like growth factor 1